L-histidine biosynthesis in Komagataella pastoris (Yeast) (Pichia pastoris)

Class: Amino-acid biosynthesis

Sub-pathway: L-histidine from 5-phospho-alpha-D-ribose 1-diphosphate
Step 2 of 9: Histidine biosynthesis trifunctional protein, gene HIS4, UniProt P45353, EC 3.5.4.19, 3.6.1.31, 1.1.1.23
  1-(5-phospho-beta-D-ribosyl)-5'-AMP + H2O = 1-(5-phospho-beta-D-ribosyl)-5-[(5-phospho-beta-D-ribosylamino)methylideneamino]imidazole-4-carboxamide [RHEA:20049]
  1-(5-phospho-beta-D-ribosyl)-ATP + H2O = 1-(5-phospho-beta-D-ribosyl)-5'-AMP + diphosphate + H(+) [RHEA:22828]
  L-histidinol + 2 NAD(+) + H2O = L-histidine + 2 NADH + 3 H(+) [RHEA:20641]
  Cofactors: Zn(2+)
Step 3 of 9: Histidine biosynthesis trifunctional protein, gene HIS4, UniProt P45353, EC 3.5.4.19, 3.6.1.31, 1.1.1.23
  1-(5-phospho-beta-D-ribosyl)-5'-AMP + H2O = 1-(5-phospho-beta-D-ribosyl)-5-[(5-phospho-beta-D-ribosylamino)methylideneamino]imidazole-4-carboxamide [RHEA:20049]
  1-(5-phospho-beta-D-ribosyl)-ATP + H2O = 1-(5-phospho-beta-D-ribosyl)-5'-AMP + diphosphate + H(+) [RHEA:22828]
  L-histidinol + 2 NAD(+) + H2O = L-histidine + 2 NADH + 3 H(+) [RHEA:20641]
  Cofactors: Zn(2+)
Step 6 of 9: Imidazoleglycerol-phosphate dehydratase, gene HIS3, UniProt Q92447, EC 4.2.1.19
  D-erythro-1-(imidazol-4-yl)glycerol 3-phosphate = 3-(imidazol-4-yl)-2-oxopropyl phosphate + H2O [RHEA:11040]
Step 9 of 9: Histidine biosynthesis trifunctional protein, gene HIS4, UniProt P45353, EC 3.5.4.19, 3.6.1.31, 1.1.1.23
  1-(5-phospho-beta-D-ribosyl)-5'-AMP + H2O = 1-(5-phospho-beta-D-ribosyl)-5-[(5-phospho-beta-D-ribosylamino)methylideneamino]imidazole-4-carboxamide [RHEA:20049]
  1-(5-phospho-beta-D-ribosyl)-ATP + H2O = 1-(5-phospho-beta-D-ribosyl)-5'-AMP + diphosphate + H(+) [RHEA:22828]
  L-histidinol + 2 NAD(+) + H2O = L-histidine + 2 NADH + 3 H(+) [RHEA:20641]
  Cofactors: Zn(2+)
